a trans-delta2-cis-delta15-C34:2-[acp] (cpd28610) in ModelSEED biochemistry

formula C48H88N3O9PR2S, charge 0; SMILES *[NH2+][C@@H](COP(=O)([O-])OCC(C)(C)[C@@H](O)C(=O)NCCC(=O)NCCSC(=O)/C=C/CCCCCCCCCCC/C=C\CCCCCCCCCCCCCCCCCC)C(*)=O

Synonyms: trans-D2-cis-D15-gheddoyl-ACPs

MetaCyc trans-D2-cis-D15-gheddoyl-ACPs

Formed in:
- a cis-delta15-3-hydroxyC34:1-[acp] <=> H2O + a trans-delta2-cis-delta15-C34:2-[acp] (rxn26642)
Consumed in:
- NADH + H+ + a trans-delta2-cis-delta15-C34:2-[acp] <=> NAD + a cis-delta15-C34:1-[acp] (rxn26645, EC 1.3.1.10)
- a trans-delta2-cis-delta15-C34:2-[acp] <=> a cis,cis-delta3,15-C34:2-[acp] (rxn26691)